ATOH7 (atonal bHLH transcription factor 7)
Homo sapiens, CollecTRI

Content: signed transcription factor to target gene interactions collected from curated and text-mined resources

Activated targets (6):
- GFI1 (growth factor independent 1 transcriptional repressor): GEREDB; PMID 14623245
- ISL1 (ISL LIM homeobox 1): GEREDB; PMID 14623245
- ISL2 (ISL LIM homeobox 2): GEREDB; PMID 14623245
- NHLH1 (nescient helix-loop-helix 1): GEREDB; PMID 14623245
- NHLH2 (nescient helix-loop-helix 2): GEREDB; PMID 14623245
- POU4F2 (POU class 4 homeobox 2): ExTRI, GEREDB, SIGNOR; PMID 11156601, 11172005, 14623245, 17653051

Repressed targets (1):
- NEUROG2 (neurogenin 2): GEREDB; PMID 16690048

Targets with no sign in the literature, counted as activated by default (5):
- ATOH7 (atonal bHLH transcription factor 7): ExTRI; PMID 17971452
- PRPH2 (peripherin 2): ExTRI; PMID 15342472, 21441919
- NEUROD1 (neuronal differentiation 1): GEREDB; PMID 17092954
- GABRB3 (gamma-aminobutyric acid type A receptor subunit beta3): ExTRI; PMID 15342472, 16260616
- BHLHE22 (basic helix-loop-helix family member e22): GEREDB; PMID 17092954
